Regulated entity: TIFA
Type: protein
Organism: Homo sapiens
Identifier: Q96CG3
Protein name: TRAF-interacting protein with FHA domain-containing protein A

Curated causal relations that act on it:
AKT1 (RAC-alpha serine/threonine-protein kinase) up-regulates the activity of TIFA by phosphorylation at Thr9 (TSFEDADtEETVTCL).
  Evidence (PMID 27965388; Homo sapiens, HEK-293 cell): For the activation of signal 2, Akt is involved in TIFA Thr9 phosphorylation, which is essential for TIFA-TIFA homophilic oligomerization. Thr9 phosphorylation-dependent TIFA oligomerization facilitates the higher-order assembly of NLRP3 inflammasome, as indicated by the interaction between TIFA and caspase-1 in the activated ECs.

ALPK1 (Alpha-protein kinase 1) up-regulates the activity of TIFA by phosphorylation at Thr9 (TSFEDADtEETVTCL).
  Evidence (PMID 30308148; Homo sapiens): The authors proposed that binding of ADP-Hep caused a conformational change exposing the catalytic cleft and allowing for ALPK1 to phosphorylate and activate TIFA leading to downstream NF-kB activation.
  Evidence (PMID 30111836; in vitro): Infection-induced activation of NF-κB and formation of eGFP–TIFA foci required ALPK1-dependent phosphorylation of TIFA at T9 (Extended Data Fig. 3a–e). Upon phosphorylation at T9, TIFA forms foci to activate TRAF6-dependent NF-κB signalling

AURKA (Aurora kinase A) up-regulates the activity of TIFA by phosphorylation at Thr9 (TSFEDADtEETVTCL).
  Evidence (PMID 28069801; Homo sapiens, acute myeloid leukemia cell): Here, we report that Aurora A is essential for Thr9 phosphorylation of the TRAF-interacting protein TIFA, triggering activation of the NF-κB survival pathway in AML.